A lipid-related gene of Danio rerio (LIPID MAPS Proteome Database).

GO function: catalytic activity (IEA)
Domains: Alkaline phosphatase-like, alpha/beta/alpha; Alkaline-phosphatase-like, core domain; Ectonucleotide pyrophosphatase/phosphodiesterase family; Type I phosphodiesterase/nucleotide pyrophosphatase/phosphate transferase

Name of this entry: enpp6, ectonucleotide pyrophosphatase/phosphodiesterase 6 (Danio rerio).